Organism: Oryza sativa subsp. indica (Rice)

Sub-pathway: ethylene from S-adenosyl-L-methionine
Step 1 of 2: 1-aminocyclopropane-1-carboxylate synthase 1, gene ACC1, UniProt A2XLL2, EC 4.4.1.14
  S-adenosyl-L-methionine = 1-aminocyclopropane-1-carboxylate + S-methyl-5'-thioadenosine + H(+) [RHEA:21744]
  Cofactors: pyridoxal 5'-phosphate
Step 2 of 2: 1-aminocyclopropane-1-carboxylate oxidase 1, gene ACO1, UniProt A2Z1W9, EC 1.14.17.4
  1-aminocyclopropane-1-carboxylate + L-ascorbate + O2 = ethene + L-dehydroascorbate + hydrogen cyanide + CO2 + 2 H2O [RHEA:23640]
  Cofactors: Fe cation

Pathway: ethylene biosynthesis via S-adenosyl-L-methionine (alkene biosynthesis) in Oryza sativa subsp. indica (Rice).
